Organisms with evidence: Pseudomonas putida, Bacillus subtilis, Homo sapiens, Pseudomonas fluorescens
Source: MetaCyc

Reactions in order:
1. L-histidine => ammonium + urocanate (EC 4.3.1.3)
   enzyme: histidase [Pseudomonas putida], encoded by hutH (P21310); cofactors: 3,5-dihydro-5-methylidene-4H-imidazol-4-one; activated by urocanate (allosteric); inhibited by urocanate (competitive)
   enzyme: histidase [Bacillus subtilis], encoded by hutH (BSU39350); cofactors: 3,5-dihydro-5-methylidene-4H-imidazol-4-one
   enzyme: histidase [Homo sapiens], encoded by HAL (P42357)
2. urocanate + H2O => 4-imidazolone-5-propanoate (EC 4.2.1.49)
   enzyme: urocanase [Bacillus subtilis], encoded by hutU (BSU39360); cofactors: NAD+; activated by pyridoxal 5'-phosphate; inhibited by imidazole propionate (competitive)
   enzyme: urocanase [Pseudomonas putida], encoded by hutU (P25080); cofactors: NAD+; activated by urocanate; inhibited by phenylhydrazine, hydroxylamine, succinate (competitive), fumarate, imidazole propionate, hydrogen cyanide, borohydride
3. 4-imidazolone-5-propanoate + H2O => N-formimino-L-glutamate (EC 3.5.2.7)
   enzyme: imidazolone-5-propionate hydrolase [Bacillus subtilis], encoded by hutI (BSU39370)
   enzyme: imidazole propionase, gene not recorded; inhibited by hydroxylamine, p-chloromercuribenzoate, semicarbazide
   enzyme: imidazolonepropionase [Pseudomonas fluorescens], encoded by hutI (O31200)
4. H2O + N-formimino-L-glutamate => L-glutamate + formamide (EC 3.5.3.8)
   enzyme: formiminoglutamate formiminohydrolase [Bacillus subtilis], encoded by hutG (BSU39380); cofactors: Mn2+; inhibited by EDTA, L-glutamate (noncompetitive)

Genes (5): hutH, HAL, hutU, hutI, hutG

This is the pathway L-histidine degradation I

Identifier: HISDEG-PWY
Pathway class: L-histidine Degradation
Expected taxonomic range: Bacteria
